MIOX, myo-inositol oxygenase (Homo sapiens)

Lipid-related gene in the LIPID MAPS Proteome Database (LMP003601). Gene ID 55586. UniProt Q9UGB7.

Synonyms: ALDRL6
Alternate names: inositol oxygenase; MI oxygenase; aldehyde reductase-like 6; kidney-specific protein 32; renal-specific oxidoreductase; aldehyde reductase (aldose reductase) like 6
Map Location: 22q13.3
EC Number: 1.13.99.1
Catalytic Activity: Myo-inositol + O(2) = D-glucuronate + H(2)O.
Cofactor: Name=Fe cation; Xref=ChEBI
Pathway: Polyol metabolism; myo-inositol degradation into D- glucuronate; D-glucuronate from myo-inositol: step 1/1.
Similarity: Belongs to the myo-inositol oxygenase family.
Subcellular Location: Cytoplasm .
Tissue Specificity: Kidney specific.
KEGG pathways: Ascorbate and aldarate metabolism; Inositol phosphate metabolism
GO function: aldo-keto reductase (NADP) activity (ISS); ferric iron binding (IDA); inositol oxygenase activity (IDA); NADP binding (IEA); oxidoreductase activity, acting on NAD(P)H (IEA); oxidoreductase activity, acting on single donors with incorporation of molecular oxygen (ISS)
GO process: inositol catabolic process (IDA)
GO component: cytoplasm (ISS); extracellular vesicular exosome (IDA); inclusion body (ISS)
Domains: Inositol_oxygenase